CXXC1
Organism: Homo sapiens
Identifier: Q9P0U4
Protein name: CXXC-type zinc finger protein 1

Regulation collected from pathway and interaction resources:
Signalling regulators without a cited paper, each activates CXXC1: PAK1 [Wang]
MYC (Myc proto-oncogene protein) induces transcription of CXXC1 [DoRothEA-A, HTRI, HTRIdb, RegNetwork, TRED, DoRothEA confidence A; PMID 12747840]
Binding partners, no direction known: DNMT1 [SPIKE; PMID 18680430]; KMT2A [SPIKE; PMID 18082152]; KMT2B [SPIKE; PMID 18082152]; KMT2D [SPIKE; PMID 18082152]; RBBP5 [HINT, IntAct; PMID 23870121, 26496610, 33961781]; SETD1A [BioGRID, HINT, SPIKE; PMID 19951360, 23453808, 23870121, 26496610, 33961781, 18082152, 18680430]; SETD1B [HINT, SPIKE; PMID 26496610, 33961781, 18680430]; TBP [HPRD, SPIKE; PMID 16713569]; TP53 [IntAct, Lit-BM-17; PMID 23870121]

Intercellular roles and location: intracellular